NUP54
Type: protein
Organism: Homo sapiens
Identifier: Q7Z3B4
Protein name: Nucleoporin p54

Targets:
NUP54 is a component of NPC (complex). PMID 27016207
NUP54 is a component of p62_complex (complex). PMID 2050741